MNXR154516: Phosphoribosylaminoimidazole carboxymutase

Reaction: 5-Carboxyamino-1-(5-phospho-D-ribosyl)imidazole (MNXM1091981) = 5-amino-1-(5-phospho-D-ribosyl)imidazole-4-carboxylate (MNXM737371)
Not balanced or not checked.

The same reaction in each source database:
- BiGG AIRCrb (Phosphoribosylaminoimidazole carboxymutase): 5-amino-1-(5-phospho-D-ribosyl)imidazole-4-carboxylate = 5-Carboxyamino-1-(5-phospho-D-ribosyl)imidazole
